Organism: Homo sapiens
Category: Drug Action

## Compounds and other labels in the diagram
Oxandrolone

Pathway: Oxandrolone Drug Metabolism Action Pathway (PW144735)